CRK: innate immunity interactions
Curated in InnateDB. Organism: Homo sapiens.

- CRK physically associates with PTPN4 (physical association). coimmunoprecipitation, epithelial cell, embryonic kidney cell line, PMID 21988832
- CTTN physically associates with CRK (physical association). coimmunoprecipitation, epithelial cell, carcinoma cell line, PMID 11439336